Iftap (MGI:MGI:1915420)
Organism: Mus musculus
Type: Gene Ontology causal activity model

Annotated activities:
- Iftap has intraciliary transport particle A binding; occurs in testis [direct assay: PMID 26703212]
- Iftap acts causally upstream of or within acrosome reaction [mutant phenotype: PMID 30521625]
- Iftap acts causally upstream of or within spermatogenesis [mutant phenotype: PMID 30521625]
- Iftap acts causally upstream of or within fertilization [mutant phenotype: PMID 30521625]
Other statements:
- Iftap (located in 9+0 non-motile cilium (part of fibroblast)) [direct assay: PMID 26703212]
- Iftap (located in cytosol (part of gonad germinal epithelium)) [direct assay: PMID 26703212]
- Iftap (located in cytosol (part of spermatid; part of testis)) [direct assay: PMID 30521625]
- Iftap (located in cytosol (part of testis)) [direct assay: PMID 26703212]